An Alternative Polyamine Biosynthetic Pathway Is Widespread in Bacteria  and Essential for Biofilm Formation in Vibrio  cholerae
An Alternative Polyamine Biosynthetic Pathway Is Widespread in Bacteria  and Essential for Biofilm Formation in Vibrio  cholerae. Jeongmi Lee, et al. J Biol Chem. 2009 Apr 10;284(15):9899-9907. PMC2665113, F5

V. cholerae polyamine biosynthetic pathway. Green, V. cholerae biosynthetic enzymes; gray, enzymes not present in V. cholerae; blue, chemical names. ADC, arginine decarboxylase; AUH, agmatine ureohydrolase; ODC, ornithine decarboxylase; L-Orn, l-ornithine; L-Arg, l-arginine; L-Glu, l-glutamate; α-KG, α-ketoglutarate. Red arrows, alternative pathway.
